Relations of Homo sapiens B3GNT5 in Comparative Toxicogenomics Database, through Pathway Commons
Gene-to-gene relations here were derived automatically, often by joining two papers through a shared chemical. They need not mean that one gene acts on the other.

B3GNT5 has its expression controlled by INS [PMID 28628672]; NOG [PMID 27188386].
B3GNT5 is affected by (-)-demecolcine [PMID 23649840]; 17beta-estradiol [PMID 19167446, 31614463]; 2,3,7,8-tetrachlorodibenzodioxine [PMID 17101203]; 3-isobutyl-1-methyl-7H-xanthine [PMID 28628672]; Copper [PMID 20971185]; Enterolactone [PMID 19167446]; N(alpha)-methyl-L-tryptophan [PMID 31054353]; Resveratrol [PMID 19167446]; Vincristine [PMID 23649840]; Zinc deficiency [PMID 18593933]; aflatoxin B1 [PMID 20106945]; all-trans-retinoic acid [PMID 33167477]; aristolochic acid A [PMID 33212167]; belinostat [PMID 26272509, 27188386]; bisphenol A [PMID 28628672]; cisplatin [PMID 27392435, 27594783]; clorgyline [PMID 19691856]; coumestrol [PMID 19167446]; crocidolite asbestos [PMID 18687144, 25757056]; cyclosporin A [PMID 20106945]; dexamethasone [PMID 28628672]; dorsomorphin [PMID 27188386]; doxorubicin [PMID 29803840]; entinostat [PMID 26272509, 27188386]; formaldehyde [PMID 23649840, 27664576].
B3GNT5 is affected by hydrogen peroxide [PMID 20044591]; indometacin [PMID 28628672]; lead(0) [PMID 28903495]; melphalan [PMID 22363485]; methyl methanesulfonate [PMID 23649840]; methylisothiazolinone [PMID 31629900]; nickel sulfate [PMID 22714537]; phenobarbital [PMID 19159669]; potassium chromate [PMID 22714537]; progesterone [PMID 21795739]; silicon dioxide [PMID 25895662]; sulforaphane [PMID 31838189]; sunitinib [PMID 31533062]; toluene [PMID 28245982]; trichostatin A [PMID 15901671, 24935251]; valproic acid [PMID 15901671, 23179753, 24935251, 25192806, 25979313, 27188386 and 1 more].